# CRISPR-associated protein Cas5d
KEGG ortholog K19119
Symbol: cas5d

[Functional classification]
- KEGG Orthology (KO) > Brite Hierarchies > Protein families: signaling and cellular processes > Prokaryotic defense system
- Prokaryotic defense system > CRISPR-Cas system > Type I CRISPR-Cas system > Subtype I-C factors

[References]
- Punetha A et al. Active site plasticity enables metal-dependent tuning of Cas5d nuclease activity in CRISPR-Cas type I-C system. Nucleic Acids Res 42:3846-56 (2014) doi:10.1093/nar/gkt1335
- Nam KH et al. Cas5d protein processes pre-crRNA and assembles into a cascade-like interference complex in subtype I-C/Dvulg CRISPR-Cas system. Structure 20:1574-84 (2012) doi:10.1016/j.str.2012.06.016
